# Micheliolide
KEGG compound C09507

Properties
* Formula: C15H20O3
* Exact mass: 248.1412
* Mol weight: 248.32

Classification
* Phytochemical compounds > Terpenoids > Sesquiterpenoids (C15) > Guaianolide

Cross-references
* CAS: 68370-47-8
* PubChem: 11698
* ChEBI: 6922
* KNApSAcK: C00003328
* J-GLOBAL: J19.496D
